Pathway figure: Synthesis regulation responsible for the synthesis of pulcherriminic acid in Bacillus
Paper: Research Progress of the Biosynthesis of Natural Bio-Antibacterial Agent Pulcherriminic Acid in Bacillus. Siqi Yuan, et al. Molecules. 2020 Dec;25(23):5611. PMC7731078, F9
Automatic matches of the figure's words to Homo sapiens gene names (unchecked): LTBR, IVD

Caption: The synthesis regulation responsible for the synthesis of pulcherriminic acid in Bacillus. The black line with an arrow indicates the synthesis pathway of pulcherriminic acid, the black line with bars indicates inhibition, the black dashed line with bars indicates negative feedback, the red cross indicates deletion inhibition, and the red font indicates missing genes (except Fe3+). The dotted line with arrow indicates the promotion effect, and the dotted line indicates the effect of iron ions on protein. BCAAs, branched chain amino acids.
